Tilorone
Electrophorus electricus, Comparative Toxicogenomics Database, MeSH D013994

Tilorone results in decreased activity of protein:
- ACHE (PMID 33400519)

Tilorone affects the activity of protein:
- BCHE (PMID 33400519)
